Relations of Homo sapiens SEMA3C in Comparative Toxicogenomics Database, through Pathway Commons
This database curates links between chemicals and genes. Its gene-to-gene pairs are inferred by rule, often only because both genes are linked to the same chemical, so the cited papers may not show a direct effect.

SEMA3C has its expression controlled by BMP4 [PMID 34480604]; EGF [PMID 34480604]; FGF1 [PMID 34480604]; FGF2 [PMID 34480604]; FGF9 [PMID 34480604]; HGF [PMID 34480604]; INHBA [PMID 34480604]; NOG [PMID 27188386]; TGFB1 [PMID 30165855]; TP73; WNT3A [PMID 34480604].
SEMA3C has its state changed by AQP7 [PMID 11972053, 32406909]; AQP9 [PMID 11972053, 19341753, 32406909]; AS3MT [PMID 28537708, 32406909]; CTSL [PMID 23968587, 32406909]; GSTO1 [PMID 16930657, 32406909]; PNP [PMID 12928150, 19248796, 32406909]; SLCO1B1 [PMID 16479312, 32406909].
SEMA3C is affected by 17beta-estradiol [PMID 19167446, 20660070, 30165855, 31614463]; 17beta-hydroxy-5alpha-androstan-3-one [PMID 29581250]; 2,3,7,8-tetrachlorodibenzodioxine [PMID 19684285, 19901195, 21570461, 22298810, 32109520, 33387578]; 4,4'-sulfonyldiphenol [PMID 25912373, 31601247]; 4-hydroxyphenyl retinamide [PMID 15958647]; BKM120 [PMID 36139627]; CGP 52608 [PMID 28238834]; CHIR 99021 [PMID 34480604]; Delta(9)-tetrahydrocannabinol [PMID 29691375]; L-ascorbic acid [PMID 34480604]; L-ascorbic acid 2-phosphate [PMID 34480604]; Resveratrol [PMID 23557933]; S-(1,2-dichlorovinyl)-L-cysteine [PMID 35811015]; XAV939 [PMID 34480604]; afimoxifene [PMID 19901195]; aflatoxin B1 [PMID 20106945, 27153756]; all-trans-retinoic acid [PMID 21934132, 23724009]; alpha phellandrene [PMID 25075043]; aristolochic acid A [PMID 33212167]; arotinoid acid [PMID 34480604]; arsenite(3-) [PMID 32406909]; belinostat [PMID 26272509]; benzo[a]pyrene [PMID 27901495, 32234424, 34015484]; benzo[a]pyrene diol epoxide I [PMID 19150397]; bisphenol A [PMID 25047013, 31601247].
SEMA3C is affected by calcitriol [PMID 15951637, 26485663]; cisplatin [PMID 27392435]; clorgyline [PMID 19691856]; cobalt dichloride [PMID 19376846]; cortisol [PMID 34480604]; coumestrol [PMID 19167446]; dorsomorphin [PMID 27188386]; fulvestrant [PMID 31601247]; irinotecan [PMID 18927307]; ivermectin [PMID 32959892]; lipopolysaccharide [PMID 35811015]; mercury dibromide [PMID 26272509, 27188386]; microcystin-LR [PMID 27796937]; p-chloromercuribenzoic acid [PMID 26272509]; panobinostat [PMID 26272509, 27188386]; paracetamol [PMID 29067470]; phenylmercury acetate [PMID 26272509, 27188386]; potassium chromate [PMID 22714537]; progesterone [PMID 20660070]; quercetin [PMID 19729006]; sirolimus [PMID 21245298]; sodium arsenite [PMID 12634122]; sotorasib [PMID 36139627]; sulforaphane [PMID 31838189]; sunitinib [PMID 31533062].
SEMA3C is affected by tamoxifen [PMID 14699072]; titanium dioxide [PMID 24023007]; trametinib [PMID 36139627]; trichostatin A [PMID 24935251, 26272509, 27188386]; troglitazone [PMID 19140230]; valproic acid [PMID 23179753, 24383497, 24935251, 25979313, 26272509, 27188386 and 1 more]; vorinostat [PMID 26272509, 27188386].
SEMA3C is in a complex with G3BP1; RORA.